# NOTCH1 (notch receptor 1)

Organism: Homo sapiens
Source: PhosphoSitePlus regulatory sites

Modified sites with a known effect (19):
- K1774 acetylation: LWFPEGFkVSEASKK | function: intracellular localization; activity, inhibited | process: transcription, inhibited | PMID 29305585
- K1780 sumoylation: FKVSEASkKKRREPL | function: intracellular localization; activity, inhibited | process: transcription, inhibited | PMID 29305585
- K1781 acetylation: KVSEASKkKRREPLG | function: intracellular localization; activity, inhibited | process: transcription, inhibited | PMID 29305585
- K1782 acetylation: VSEASKKkRREPLGE | function: intracellular localization; activity, inhibited | process: transcription, inhibited | PMID 29305585
- S1791 phosphorylation: REPLGEDsVGLKPLK | function: protein degradation | process: cell cycle regulation | note: promotes inflammatory cytokines secretion | PMID 31597699
- T1897 phosphorylation: CSGGGLEtGNSEEEE | function: molecular association, regulation; activity, inhibited | process: transcription, induced; transcription, inhibited | protein binding: RBPJ (induced) | other binding: DNA (disrupted) | PMID 21685388; 24220241
- S1900 phosphorylation: GGLETGNsEEEEDAP | domain Ank_2 | function: molecular association, regulation; activity, inhibited; phosphorylation | process: transcription, induced; transcription, inhibited | protein binding: RBPJ (induced) | other binding: DNA (disrupted) | PMID 21685388; 24220241
- K2157 acetylation: KPGVQGKkVRKPSSK | function: intracellular localization | process: cell growth, induced; apoptosis, inhibited | PMID 28377411
- K2160 acetylation: VQGKKVRkPSSKGLA | function: intracellular localization | process: cell growth, induced; apoptosis, inhibited | PMID 28377411
- K2164 acetylation: KVRKPSSkGLACGSK | function: intracellular localization | process: cell growth, induced; apoptosis, inhibited | PMID 28377411
- K2174 acetylation: ACGSKEAkDLKARRK | function: intracellular localization | process: cell growth, induced; apoptosis, inhibited | PMID 28377411
- S2439 phosphorylation: SFLSGEPsQADVQPL | function: protein degradation | process: cell cycle regulation | PMID 31597699
- T2511 phosphorylation: VPEHPFLtPSPESPD | function: protein degradation; molecular association, regulation; ubiquitination; activity, inhibited | process: carcinogenesis, altered; carcinogenesis, inhibited; cell growth, inhibited; cell motility, altered; cell motility, inhibited; transcription, inhibited; signaling pathway regulation | protein binding: FBXW7 (induced) | note: triggers degradation by FBXW7;  Notch1 signaling pathway regulation | PMID 25344755; 27335110; 27806347; 31605148; 38409448
- S2513 phosphorylation: EHPFLTPsPESPDQW | function: protein degradation; molecular association, regulation; ubiquitination | process: carcinogenesis, inhibited | protein binding: FBXW7 (induced) | PMID 25344755
- S2516 phosphorylation: FLTPSPEsPDQWSSS | function: protein degradation; molecular association, regulation; ubiquitination | process: carcinogenesis, inhibited | protein binding: FBXW7 (induced) | PMID 25344755
- S2521 phosphorylation: PESPDQWsSSSPHSN | function: protein degradation; receptor inactivation, altered | note: Alanine mutation of 4 serines (S2522/S2523/S2524/S2525) causes increased protein stability. | PMID 16880534
- S2522 phosphorylation: ESPDQWSsSSPHSNV | function: protein degradation; receptor inactivation, altered | note: Alanine mutation of 4 serines (S2522/S2523/S2524/S2525) causes increased protein stability. | PMID 16880534
- S2523 phosphorylation: SPDQWSSsSPHSNVS | function: protein degradation; receptor inactivation, altered | note: Alanine mutation of 4 serines (S2522/S2523/S2524/S2525) causes increased protein stability. | PMID 16880534
- S2524 phosphorylation: PDQWSSSsPHSNVSD | function: protein degradation; receptor inactivation, altered | note: Alanine mutation of 4 serines (S2522/S2523/S2524/S2525) causes increased protein stability. | PMID 16880534

Protein type: Membrane protein, integral; Motility/polarity/chemotaxis; Oncoprotein; Receptor, misc.; Transcription factor
UniProt: P46531
